hsa-miR-374b-5p
Homo sapiens, miRTarBase

Content: experimentally tested microRNA to target interactions; genes are those of the organism named

Repressed targets with strong evidence (6):
- AKT1 (AKT serine/threonine kinase 1): Luciferase reporter assay, Microarray, qRT-PCR, Western blot; PMID 26100275
- RECK (reversion inducing cysteine rich protein with kazal motifs): Luciferase reporter assay, Microarray, qRT-PCR, Western blot (site UCAUGUAAAUAAUACAUUAUAU, AAGUAUUUUUUCAGUAUUAUAU); PMID 25516656
- UHMK1 (U2AF homology motif kinase 1): Luciferase reporter assay, qRT-PCR; PMID 34160076
- WNT16 (Wnt family member 16): Luciferase reporter assay, Microarray, qRT-PCR, Western blot; PMID 26100275
- VEGFA (vascular endothelial growth factor A): LacZ reporter assay (site UAUUAUA, UCCCAUA); PAR-CLIP, luciferasereporterassay, westernblotting, qrt-pcr; PMID 26713602, 32617008
- RPL38 (ribosomal protein L38): Luciferase reporter assay, Western blotting, Immunohistochemistry (IHC), qRT-PCR; PMID 32617008

Weak evidence from CLASH, PMID 23622248 (5):
- STRAP (serine/threonine kinase receptor associated protein)
- RASSF5 (Ras association domain family member 5)
- GHITM (growth hormone inducible transmembrane protein)
- HYCC1 (hyccin PI4KA lipid kinase complex subunit 1)
- TPT1 (tumor protein, translationally-controlled 1)

Weak evidence from HITS-CLIP, PMID 19536157 (1):
SOCS6

Weak evidence from HITS-CLIP, PMID 21572407 (8):
CXCL5 HHIP CNTNAP5 ADD2 SVIP BACH2 SIK3 MFAP5

Weak evidence from HITS-CLIP, PMID 23313552 (9):
EPDR1, L1CAM, LAMP3, PRKX, RBMXL1, SFT2D2, SHOC2, STX16, ZNF443

Weak evidence from HITS-CLIP, PMID 23824327 (10):
- ARHGAP6 (Rho GTPase activating protein 6)
- ANKFY1 (ankyrin repeat and FYVE domain containing 1)
- FAT3 (FAT atypical cadherin 3)
- GABRG2 (gamma-aminobutyric acid type A receptor subunit gamma2)
- APOL6 (apolipoprotein L6)
- SIM1 (SIM bHLH transcription factor 1)
- NR2C2 (nuclear receptor subfamily 2 group C member 2)
- ZBTB7A (zinc finger and BTB domain containing 7A)
- ZNF99 (zinc finger protein 99)
- SLC25A24 (solute carrier family 25 member 24)

Weak evidence from HITS-CLIP, PMID 27418678 (4):
ACSM2A, GSKIP, NRP2, NUFIP2

Weak evidence from PAR-CLIP, PMID 20371350 (14):
ACVR2B, CCDC80, DLC1, FOXC1, KCNC4, LMAN2, MYLIP, NR3C1, PANK3, PTMA, RPL24, TRMT112, YEATS4, YTHDF1

Weak evidence from PAR-CLIP, PMID 21572407 (51):
ACSM2B ANGPTL3 BOLA3 C8orf33 CA8 DDX52 DSN1 DUSP8 FAM229B FKBP1A GIMAP4 GNL3 HSBP1 KLRC3 KYAT3 LAMTOR3 LHFPL2 LIN28B LNPK LUZP2 MB21D2 MBNL2 MRPL18 OCRL PARP15
PDE12 PIGW PITX2 PMEPA1 PRDX3 RAC1 RAP1B RELCH RORA SDHD SEC23B SLC35D4 SNRPA1 SPC25 TTC8 UBE3A VGLL2 WWTR1 XKR4 XKR9 YOD1 ZCCHC2 ZCCHC9 ZFP37 ZNF383
ZNF681

Weak evidence from PAR-CLIP, PMID 22012620 (11):
SHISA9, KLHL15, CENPK, ETNK1, SLC9A4, UST, ZNF148, RAB8B, MAPK7, TMTC1, TRUB1

Weak evidence from PAR-CLIP, PMID 22100165 (6):
- ABCG2 (ATP binding cassette subfamily G member 2 (JR blood group))
- POLR1B (RNA polymerase I subunit B)
- ACSL4 (acyl-CoA synthetase long chain family member 4)
- PLEKHA2 (pleckstrin homology domain containing A2)
- TRPS1 (transcriptional repressor GATA binding 1)
- STXBP2 (syntaxin binding protein 2)

Weak evidence from PAR-CLIP, PMID 23446348 (35):
SCAF4, KLHL9, SP1, ZDHHC5, TRIM2, H3C2, CYP4F11, SYP, ZBED3, HOXA11, GSK3B, TNFSF9, ABCF1, MYBPC1, TFDP1, PITPNC1, SESTD1, ABHD18, RAB32, NNT, CAMSAP2, PHACTR2, PRKCD, SLC25A27, TRIM35,
RC3H1, ATXN1, GPR158, ZNF566, NPM3, SLC16A1, FZD5, DDX55, EMC7, ZER1

Weak evidence from PAR-CLIP, PMID 23592263 (11):
- BTBD3 (BTB domain containing 3)
- FXN (frataxin)
- LINC02872 (long independently transcribed non-coding RNA 2872)
- NLN (neurolysin)
- NUS1 (NUS1 dehydrodolichyl diphosphate synthase subunit)
- PALS1 (protein associated with LIN7 1, MAGUK p55 family member)
- SESN3 (sestrin 3)
- SLC38A1 (solute carrier family 38 member 1)
- SNRNP27 (small nuclear ribonucleoprotein U4/U6.U5 subunit 27)
- STAU1 (staufen double-stranded RNA binding protein 1)
- TOR2A (torsin family 2 member A)

Weak evidence from PAR-CLIP, PMID 24398324 (3):
AVPR1A FZD6 TNRC6A

Weak evidence from PAR-CLIP, PMID 26701625 (2):
- MLX (MAX dimerization protein MLX)
- NPLOC4 (NPL4 homolog, ubiquitin recognition factor)

Weak evidence from PAR-CLIP, PMID 27292025 (2):
- TPR (translocated promoter region, nuclear basket protein)
- NBPF11 (NBPF member 11)

Weak evidence from Sequencing, PAR-CLIP, PMID 20371350 (4):
ADD3, CCND1, GALNT7, MIER3

Weak evidence from Sequencing, PMID 20371350 (54):
- ATP6V1C1 (ATPase H+ transporting V1 subunit C1)
- FYTTD1 (forty-two-three domain containing 1)
- CDKN2B (cyclin dependent kinase inhibitor 2B)
- FZD8 (frizzled class receptor 8)
- MRPL19 (mitochondrial ribosomal protein L19)
- ZBTB41 (zinc finger and BTB domain containing 41)
- NAA16 (N-alpha-acetyltransferase 16, NatA auxiliary subunit)
- NRXN3 (neurexin 3)
- TRA2A (transformer 2 alpha homolog)
- SON (SON DNA and RNA binding protein)
- TAF7 (TATA-box binding protein associated factor 7)
- RRS1 (regulator of ribosome synthesis 1)
- CYSTM1 (cysteine rich transmembrane module containing 1)
- RAPH1 (Ras association (RalGDS/AF-6) and pleckstrin homology domains 1)
- RHOU (ras homolog family member U)
- TACC1 (transforming acidic coiled-coil containing protein 1)
- MLLT11 (MLLT11 transcription factor 7 cofactor)
- RANBP6 (RAN binding protein 6)
- BAMBI (BMP and activin membrane bound inhibitor)
- C1orf56 (chromosome 1 open reading frame 56)
- TENT2 (terminal nucleotidyltransferase 2)
- ATF2 (activating transcription factor 2)
- AFF4 (ALF transcription elongation factor 4)
- TMEM245 (transmembrane protein 245)
- GABARAPL1 (GABA type A receptor associated protein like 1)
- CMPK1 (cytidine/uridine monophosphate kinase 1)
- SRSF7 (serine and arginine rich splicing factor 7)
- IRS2 (insulin receptor substrate 2)
- HSPA13 (heat shock protein family A (Hsp70) member 13)
- ZNF175 (zinc finger protein 175)
- MAPK1IP1L (mitogen-activated protein kinase 1 interacting protein 1 like)
- SPTLC1 (serine palmitoyltransferase long chain base subunit 1)
- FAM76A (family with sequence similarity 76 member A)
- MINPP1 (multiple inositol-polyphosphate phosphatase 1)
- NUP153 (nucleoporin 153)
- MAP3K8 (mitogen-activated protein kinase kinase kinase 8)
- CA13 (carbonic anhydrase 13)
- REEP3 (receptor accessory protein 3)
- EFCAB14 (EF-hand calcium binding domain 14)
- LRIG3 (leucine rich repeats and immunoglobulin like domains 3)
- OSTM1 (osteoclastogenesis associated transmembrane protein 1)
- MEX3C (mex-3 RNA binding family member C)
- PGS1 (phosphatidylglycerophosphate synthase 1)
- CCNI (cyclin I)
- SEMA3C (semaphorin 3C)
- PARD6B (par-6 family cell polarity regulator beta)
- NKRF (NFKB repressing factor)
- PELI1 (pellino E3 ubiquitin protein ligase 1)
- HOXA5 (homeobox A5)
- DEK (DEK proto-oncogene)
- ZSWIM6 (zinc finger SWIM-type containing 6)
- KBTBD8 (kelch repeat and BTB domain containing 8)
- SLC11A2 (solute carrier family 11 member 2)
- AFTPH (aftiphilin)
